MNXR170555: reaction in the MetaNetX namespace

Reaction: an N-acyl-(4R)-4-hydroxysphinganine (MNXM1107874) + 1D-myo-inositol 1-phosphate (MNXM1364687) = an N-acyl-(4R)-4-hydroxysphinganine-1-phosphoinositol (MNXM741720) + H2O (WATER)
Not balanced or not checked.
Compounds:
- an N-acyl-(4R)-4-hydroxysphinganine (MNXM1107874; chebi:31998), C19H38NO4*, charge 0, SMILES [*]C(=O)N[C@@H](CO)[C@H](O)[C@H](O)CCCCCCCCCCCCCC
- 1D-myo-inositol 1-phosphate (MNXM1364687; chebi:58433), C6H11O9P, charge -2, SMILES O=P([O-])([O-])O[C@@H]1[C@H](O)[C@H](O)[C@@H](O)[C@H](O)[C@H]1O
- an N-acyl-(4R)-4-hydroxysphinganine-1-phosphoinositol (MNXM741720; chebi:64940), C25H48NO12P*, charge -1, SMILES [*]C(=O)N[C@@H](COP(=O)([O-])O[C@@H]1[C@H](O)[C@H](O)[C@@H](O)[C@H](O)[C@H]1O)[C@H](O)[C@H](O)CCCCCCCCCCCCCC
- H2O (WATER; mnx:WATER), H2O, charge 0, SMILES [H]O[H]

The same reaction in each source database:
- Rhea 55688: an N-acyl-(4R)-4-hydroxysphinganine-1-phosphoinositol + H2O = 1D-myo-inositol 1-phosphate + an N-acyl-(4R)-4-hydroxysphinganine + H(+)
